The levels of enzymes involved in the tick hemoglobinolytic pathway vary in a tissue-specific manner in response to A. phagocytophilum infection
The intracellular bacterium Anaplasma phagocytophilum selectively manipulates the levels of vertebrate host proteins in the tick vector Ixodes scapularis. Margarita Villar, et al. Parasit Vectors. 2016;9(1):467. PMC5000436, F4

The levels of enzymes involved in the tick hemoglobinolytic pathway vary in a tissue-specific manner in response to A. phagocytophilum infection. Differential expression/representation of tick hemoglobinolytic enzymes in response to A. phagocytophilum infection was obtained from Ayllón et al. [] and represented by pondering mRNA (transcriptomics RNAseq and real-time RT-PCR) and protein (proteomics) data. In tick midguts, the hemoglobinolytic pathway operating in the endosomal digestive vesicle was revised by Sojka et al. []. In tick salivary glands, these enzymes are also produced and may function under different conditions. Abbreviations: AMP, hemoglobin-derived antimicrobial peptides (Hemocidins and other); HRG1, Heme-responsive gene 1; HELP, Heme-binding lipoprotein; VG1, Vitellogenin 1; VG2, Vitellogenin 2

Text mining of the figure suggests these Homo sapiens genes: HBB, HBD, HBG1, HBE1, HBG2, HBA2, HBM, HBZ, HBQ1, HBA1, SLC48A1, MFAP1
